Curated chemical-gene interactions, Comparative Toxicogenomics Database
Organism: Homo sapiens

The compound results in decreased activity of protein:
- ALK (PMID 26144315)

The compound results in increased secretion of protein:
- GPT (PMID 29655783)

Interactions in context:
- ALK protein affects the susceptibility to the compound (PMID 29458018)
- CYP3A4 polymorphism affects the metabolism of the compound (PMID 37209178)

Effects on cell and tissue processes:
- the compound results in increased activation of cysteine-type endopeptidase activity involved in apoptotic process, in Hepatocytes, Cells, Cultured (PMID 29655783)
- the compound results in decreased ATP biosynthetic process, in Hepatocytes, Cells, Cultured (PMID 29655783)

Compound: alectinib (MeSH C582670)
